UDP-N-acetylbacillosamine N-acetyltransferase
KEGG ortholog K15913
Symbol: pglD
EC: 2.3.1.203

[Reactions catalysed]
* UDP-2-acetamido-4-amino-2,4,6-trideoxy-alpha-D-glucose + Acetyl-CoA <=> UDP-N,N'-diacetylbacillosamine + CoA (R10099)

[Pathways]
* O-Antigen nucleotide sugar biosynthesis (map00541)
* Metabolic pathways (map01100)
* Biosynthesis of nucleotide sugars (map01250)

[Modules]
* UDP-BacNAc4NAc biosynthesis, UDP-GlcNAc => UDP-BacNAc4NAc (M01010)

[Functional classification]
* Enzymes > 2. Transferases > 2.3  Acyltransferases > 2.3.1  Transferring groups other than aminoacyl groups > 2.3.1.203  UDP-N-acetylbacillosamine N-acetyltransferase

[Cross-references]
* COG: COG0110

[References]
* Demendi M and Creuzenet C. Cj1123c (PglD), a multifaceted acetyltransferase from Campylobacter jejuni. Biochem Cell Biol 87:469-83 (2009) doi:10.1139/o09-002
* Morrison JP et al. Development of a multicomponent kinetic assay of the early enzymes in the Campylobacter jejuni N-linked glycosylation pathway. Bioorg Med Chem 18:8167-71 (2010) doi:10.1016/j.bmc.2010.10.020
